Pathway related to flavonoid synthesis and the heat map of changes in transcripts of genes involved in flavonoid biosynthesis
Comparative transcriptome profiling reveals a role of 24-epibrassinolide in flavonoid biosynthesis in Gleditsia sinensis. Zisiye Mu, et al. BMC Plant Biol. 2026;26(NA). PMC12822214, F7

The pathway related to flavonoid synthesis and the heat map of changes in transcripts of genes involved in flavonoid biosynthesis. Red and green indicate up- and down-regulation, respectively. Along the y-axis are shown the gene IDs, while along the x-axis are shown the different EBR treatments. Enzyme abbreviations: PAL, phenylalanine ammonia lyase; C4H, cinnamate 4-hydroxylase; 4CL, 4-coumarate: CoA ligase; CHS, chalcone synthase; CHI, chalcone isomerase; F3H, flavonoid 3-hydroxylase; F3′H, flavonoid 3′-hydroxylase; FLS, flavonol synthase; DFR, dihydroflavonol 4-reductase; ANS, anthocyanidin synthase; ANR, anthocyanidin reductase
